Relations of Homo sapiens MRAS in Comparative Toxicogenomics Database, through Pathway Commons
Gene-to-gene relations here were derived automatically, often by joining two papers through a shared chemical. They need not mean that one gene acts on the other.

MRAS changes the state of MAP2K1 [PMID 11943669]; MAP2K2 [PMID 11943669]; MAPK1 [PMID 11943669]; MAPK3 [PMID 11943669]; NFKB1 [PMID 11943669]; NFKBIA [PMID 11943669]; RELA [PMID 11943669].
MRAS has its expression controlled by TGFB1 [PMID 30165855].
MRAS is affected by 15-acetyldeoxynivalenol [PMID 23792671]; 17beta-estradiol [PMID 20660070, 30165855]; 2,2',5,5'-tetrachlorobiphenyl [PMID 21703328]; 2,3,7,8-tetrachlorodibenzodioxine [PMID 20106945, 21632981, 27913140]; 5-fluorouracil [PMID 16584549]; 8-Br-cAMP [PMID 22079614]; Arsenic [PMID 18414638]; Copper [PMID 30911355]; Lactic Acid [PMID 30851411]; Zinc deficiency [PMID 15984569]; aflatoxin B1 [PMID 27153756]; benzo[a]pyrene [PMID 19770486, 20064835, 20106945, 21632981, 22316170, 27901495]; carbamazepine [PMID 24752500]; chelator [PMID 30911355]; cisplatin [PMID 27392435]; copper(II) sulfate [PMID 19549813]; crocidolite asbestos [PMID 17331233, 29626692]; diclofenac [PMID 24752500]; diethylstilbestrol [PMID 36621641, 36653537]; febuxostat [PMID 35866629]; ketoconazole [PMID 36621641]; leflunomide [PMID 28988120]; nickel atom [PMID 25583101]; ouabain [PMID 28795476]; polychlorobiphenyl [PMID 21334430].
MRAS is affected by progesterone [PMID 20660070]; silver molecular entity [PMID 29703973]; sodium arsenite [PMID 11943669, 34032870]; sulindac sulfide [PMID 16184548]; torcetrapib [PMID 23228038]; urethane [PMID 28818685]; valproic acid [PMID 29154799]; vanadyl sulfate [PMID 11943669]; zinc sulfate [PMID 11943669].